Organism: Aliivibrio salmonicida (strain LFI1238) (Vibrio salmonicida (strain LFI1238))

Member: N-acetylmuramic acid 6-phosphate etherase, gene murQ (VSAL_I1260), UniProt B6EJZ8, EC 4.2.1.126
  N-acetyl-D-muramate 6-phosphate + H2O = N-acetyl-D-glucosamine 6-phosphate + (R)-lactate [RHEA:26410]
  Evidence for the pathway: by sequence model

Pathway: N-acetylmuramate degradation (amino-sugar metabolism) in Aliivibrio salmonicida (strain LFI1238) (Vibrio salmonicida (strain LFI1238)).
